fadM
Escherichia coli K-12 MG1655, RegulonDB 14.5

Location: 464402-464800, forward strand
Promoter sequences: the transcription start is the capital letter

Genes in order:
1. fadM (b0443): long-chain acyl-CoA thioesterase FadM

Transcription units:
- fadM, from promoter fadMp1 (sigma24), start -42 from fadM, sequence accctgtaattaatttgcatagtggcaattttttgccagactgaagaggtcataccagttAtgacctctgtacttataaca; repressed by FadR. Weak evidence.
